Pathway figure: Gene circuits for biomedical applications
Paper: Engineering Gene Circuits for Mammalian Cell–Based Applications. Simon Ausländer, et al. Cold Spring Harb Perspect Biol. 2016 Jul;8(7):a023895. PMC4930925, F4
Automatic matches of the figure's words to Homo sapiens gene names (unchecked): LSR, CREB1, IL22, TNF, HRH2, STAT3

Caption: Gene circuits for biomedical applications. (A) Closed-loop gene circuit designed to detect elevated uric acid levels. Uric acid is transported by URAT1 into the cell, where it binds to the engineered uric acid sensor mUTS. This interaction induces the transcription of the secreted enzyme mUox, leading to decreased uric acid levels and thereby closing the gene circuit loop. (B) Closed-loop gene circuit designed to detect elevated fatty acid levels. Fatty acids bind to the engineered fatty acid lipid-sensing receptor (LSR) and induce transcription of the secreted hormone pramlintide, leading to decreased fatty acid levels and thereby closing the gene circuit loop. (C) Closed-loop gene circuit designed to detect decreased blood pH levels. Protons bind to the G protein–coupled receptor (GPCR) TDAG8, triggering a signaling pathway that induces transcription of the secreted hormone insulin. This cascade results in restored blood pH levels, thereby closing the gene circuit loop. (D) Closed-loop gene circuit designed to detect elevated thyroid hormone levels in Graves disease. Thyroid hormones T3 and T4 are transported into the cell and bind the synthetic thyroid-sensing receptor (TSR) that induces transcription of the engineered thyroid-stimulating hormone (TSHAntag) receptor. TSHAntag competes with endogenous TSH receptor for thyroid hormone and autoantibody binding, thereby restoring the thyrotrophic feedback control of the hypothalamus–pituitary–thyroid axis. (E) Antipsoriatic cytokine converter, a closed-loop gene circuit converting the presence of proinflammatory cytokines tumor necrosis factor (TNF) and interleukin 22 (IL22) levels to production of the antiinflammatory cytokines IL4 and IL10 with AND-gate-expression logic. TNF activates the endogenous TNF receptor on the cell surface, and induces the NF-κB signaling pathway. This leads to the expression of the hIL22RA, which heterodimerizes with endogenous hIL10RB to form a functional IL22 receptor. In the presence of IL22, IL22 receptor activates the STAT3 signaling pathway that drives the expression of the secreted, antiinflammatory cytokines mIL4 and mIL10. These cytokines attenuate psoriasis-associated skin inflammations. (F) Gene circuit designed to sense blood-derived histamine. Histamine binds to the GPCR HRH2 and triggers a signaling pathway that induces the transcription of a reporter protein that enables the readout of allergic reactions using engineered mammalian cells. TNFR, Tumor necrosis factor receptor; PKA, protein kinase A.
